A drug group

## Class
* Neuropsychiatric agent
* DG01730  Non-selective monoamine reuptake inhibitor
* DG01728  Tricyclic antidepressant

Name of this drug group: Desipramine
KEGG drug group DG00927

## Members
* D07791  Desipramine (INN)
* D00812  Desipramine hydrochloride (JAN/USP)  <US>

## Comment
* ATC code: N06AA01
